1-acyl-2-palmitoleoyl-glycerolipids (cpd36786) in ModelSEED biochemistry

formula C20H34O5R2, charge 0; SMILES *OC[C@@H](COC(*)=O)OC(=O)CCCCCCC/C=C\CCCCCC

Synonyms: 1-acyl-2-[(9Z)-hexadec-9-enoyl]-glycerolipids; 1-acyl-2-palmitoleoylglycerolipids; a 1-acyl-2-[(9Z)-hexadecenoyl]-glycerolipid; a 1-acyl-2-palmitoleoyl-[glycerolipid]

MetaCyc 1-acyl-2-palmitoleoyl-glycerolipids; ChEBI 87003

Formed in:
- O2 + 2 H+ + 2 Reduced-ferredoxins + 1-acyl-2-palmitoyl-glycerolipids <=> 2 H2O + 2 Oxidized-ferredoxins + 1-acyl-2-palmitoleoyl-glycerolipids (rxn40932, EC 1.14.19.27)
- O2 + 2 H+ + 1-acyl-2-palmitoyl-glycerolipids + 2 reduced [2Fe-2S]-[ferredoxin] <=> 2 H2O + 1-acyl-2-palmitoleoyl-glycerolipids + 2 oxidized [2Fe-2S]-[ferredoxin] (rxn52343)